ModelSEED biochemistry: EC 1.2.1 (part 3 of 7)

758 reactions.

aldehyde dehydrogenase [NAD(P)+] (rxn36361): H2O + NADP + eicosanal => NADPH + 2 H+ + Arachidic acid. EC 1.2.1.5; dG'0 -8.6 +/- 0.4 kcal/mol (eQuilibrator); MetaCyc ALDEHYDE-DEHYDROGENASE-NADORNOP+-RXN; also called ALDH; aldehyde:NAD(P)+ oxidoreductase
aldehyde dehydrogenase [NAD(P)+] (rxn36362): H2O + NAD + eicosanal => NADH + 2 H+ + Arachidic acid. EC 1.2.1.5; dG'0 -8.6 +/- 0.4 kcal/mol (eQuilibrator); MetaCyc ALDEHYDE-DEHYDROGENASE-NADORNOP+-RXN, RXN-4142; also called ALDH; aldehyde:NAD(P)+ oxidoreductase
aldehyde dehydrogenase [NAD(P)+] (rxn36363): NADPH + Arachidic acid => H2O + NADP + 8 H+ + Abietal. EC 1.2.1.5; MetaCyc ALDEHYDE-DEHYDROGENASE-NADORNOP+-RXN; also called ALDH; aldehyde:NAD(P)+ oxidoreductase; not balanced as written (CI:-10)
aldehyde dehydrogenase [NAD(P)+] (rxn36364): NADH + Arachidic acid => H2O + NAD + 8 H+ + Abietal. EC 1.2.1.5; MetaCyc ALDEHYDE-DEHYDROGENASE-NADORNOP+-RXN; also called ALDH; aldehyde:NAD(P)+ oxidoreductase; not balanced as written (CI:-10)
aldehyde dehydrogenase [NAD(P)+] (rxn36365): NADPH + Arachidic acid => H2O + NADP + 8 H+ + levopimaradienal. EC 1.2.1.5; MetaCyc ALDEHYDE-DEHYDROGENASE-NADORNOP+-RXN; also called ALDH; aldehyde:NAD(P)+ oxidoreductase; not balanced as written (CI:-10)
aldehyde dehydrogenase [NAD(P)+] (rxn36366): NADH + Arachidic acid => H2O + NAD + 8 H+ + levopimaradienal. EC 1.2.1.5; MetaCyc ALDEHYDE-DEHYDROGENASE-NADORNOP+-RXN; also called ALDH; aldehyde:NAD(P)+ oxidoreductase; not balanced as written (CI:-10)
aldehyde dehydrogenase [NAD(P)+] (rxn36367): NADPH + Arachidic acid => H2O + NADP + 8 H+ + neoabietadienal. EC 1.2.1.5; MetaCyc ALDEHYDE-DEHYDROGENASE-NADORNOP+-RXN; also called ALDH; aldehyde:NAD(P)+ oxidoreductase; not balanced as written (CI:-10)
aldehyde dehydrogenase [NAD(P)+] (rxn36368): NADH + Arachidic acid => H2O + NAD + 8 H+ + neoabietadienal. EC 1.2.1.5; MetaCyc ALDEHYDE-DEHYDROGENASE-NADORNOP+-RXN; also called ALDH; aldehyde:NAD(P)+ oxidoreductase; not balanced as written (CI:-10)
aldehyde dehydrogenase [NAD(P)+] (rxn36369): NADPH + Arachidic acid => H2O + NADP + 8 H+ + Palustradienal. EC 1.2.1.5; MetaCyc ALDEHYDE-DEHYDROGENASE-NADORNOP+-RXN; also called ALDH; aldehyde:NAD(P)+ oxidoreductase; not balanced as written (CI:-10)
aldehyde dehydrogenase [NAD(P)+] (rxn36370): NADH + Arachidic acid => H2O + NAD + 8 H+ + Palustradienal. EC 1.2.1.5; MetaCyc ALDEHYDE-DEHYDROGENASE-NADORNOP+-RXN; also called ALDH; aldehyde:NAD(P)+ oxidoreductase; not balanced as written (CI:-10)
aldehyde dehydrogenase [NAD(P)+] (rxn36371): NADPH + Arachidic acid => H2O + NADP + 10 H+ + dehydroabietadienal. EC 1.2.1.5; MetaCyc ALDEHYDE-DEHYDROGENASE-NADORNOP+-RXN; also called ALDH; aldehyde:NAD(P)+ oxidoreductase; not balanced as written (CI:-12)
aldehyde dehydrogenase [NAD(P)+] (rxn36372): NADH + Arachidic acid => H2O + NAD + 10 H+ + dehydroabietadienal. EC 1.2.1.5; MetaCyc ALDEHYDE-DEHYDROGENASE-NADORNOP+-RXN; also called ALDH; aldehyde:NAD(P)+ oxidoreductase; not balanced as written (CI:-12)
aldehyde dehydrogenase [NAD(P)+] (rxn36373): NADPH + Arachidic acid => H2O + NADP + 8 H+ + Isopimaradienal. EC 1.2.1.5; MetaCyc ALDEHYDE-DEHYDROGENASE-NADORNOP+-RXN; also called ALDH; aldehyde:NAD(P)+ oxidoreductase; not balanced as written (CI:-10)
aldehyde dehydrogenase [NAD(P)+] (rxn36374): NADH + Arachidic acid => H2O + NAD + 8 H+ + Isopimaradienal. EC 1.2.1.5; MetaCyc ALDEHYDE-DEHYDROGENASE-NADORNOP+-RXN; also called ALDH; aldehyde:NAD(P)+ oxidoreductase; not balanced as written (CI:-10)
aldehyde dehydrogenase [NAD(P)+] (rxn36375): H2O + NADP + eicosanal <=> NADPH + 10 H+ + Arachidonate. EC 1.2.1.5; MetaCyc ALDEHYDE-DEHYDROGENASE-NADORNOP+-RXN; also called ALDH; aldehyde:NAD(P)+ oxidoreductase; not balanced as written (CI:8)
aldehyde dehydrogenase [NAD(P)+] (rxn36376): H2O + NAD + eicosanal <=> NADH + 10 H+ + Arachidonate. EC 1.2.1.5; MetaCyc ALDEHYDE-DEHYDROGENASE-NADORNOP+-RXN; also called ALDH; aldehyde:NAD(P)+ oxidoreductase; not balanced as written (CI:8)
aldehyde dehydrogenase [NAD(P)+] (rxn36377): NADPH + Arachidonate => H2O + NADP + Abietal. EC 1.2.1.5; MetaCyc ALDEHYDE-DEHYDROGENASE-NADORNOP+-RXN; also called ALDH; aldehyde:NAD(P)+ oxidoreductase; not balanced as written (CI:-2)
aldehyde dehydrogenase [NAD(P)+] (rxn36378): NADH + Arachidonate => H2O + NAD + Abietal. EC 1.2.1.5; MetaCyc ALDEHYDE-DEHYDROGENASE-NADORNOP+-RXN; also called ALDH; aldehyde:NAD(P)+ oxidoreductase; not balanced as written (CI:-2)
aldehyde dehydrogenase [NAD(P)+] (rxn36379): NADPH + Arachidonate => H2O + NADP + levopimaradienal. EC 1.2.1.5; MetaCyc ALDEHYDE-DEHYDROGENASE-NADORNOP+-RXN; also called ALDH; aldehyde:NAD(P)+ oxidoreductase; not balanced as written (CI:-2)
aldehyde dehydrogenase [NAD(P)+] (rxn36380): NADH + Arachidonate => H2O + NAD + levopimaradienal. EC 1.2.1.5; MetaCyc ALDEHYDE-DEHYDROGENASE-NADORNOP+-RXN; also called ALDH; aldehyde:NAD(P)+ oxidoreductase; not balanced as written (CI:-2)
aldehyde dehydrogenase [NAD(P)+] (rxn36381): NADPH + Arachidonate => H2O + NADP + neoabietadienal. EC 1.2.1.5; MetaCyc ALDEHYDE-DEHYDROGENASE-NADORNOP+-RXN; also called ALDH; aldehyde:NAD(P)+ oxidoreductase; not balanced as written (CI:-2)
aldehyde dehydrogenase [NAD(P)+] (rxn36382): NADH + Arachidonate => H2O + NAD + neoabietadienal. EC 1.2.1.5; MetaCyc ALDEHYDE-DEHYDROGENASE-NADORNOP+-RXN; also called ALDH; aldehyde:NAD(P)+ oxidoreductase; not balanced as written (CI:-2)
aldehyde dehydrogenase [NAD(P)+] (rxn36383): NADPH + Arachidonate => H2O + NADP + Palustradienal. EC 1.2.1.5; MetaCyc ALDEHYDE-DEHYDROGENASE-NADORNOP+-RXN; also called ALDH; aldehyde:NAD(P)+ oxidoreductase; not balanced as written (CI:-2)
aldehyde dehydrogenase [NAD(P)+] (rxn36384): NADH + Arachidonate => H2O + NAD + Palustradienal. EC 1.2.1.5; MetaCyc ALDEHYDE-DEHYDROGENASE-NADORNOP+-RXN; also called ALDH; aldehyde:NAD(P)+ oxidoreductase; not balanced as written (CI:-2)
aldehyde dehydrogenase [NAD(P)+] (rxn36385): NADPH + Arachidonate => H2O + NADP + 2 H+ + dehydroabietadienal. EC 1.2.1.5; MetaCyc ALDEHYDE-DEHYDROGENASE-NADORNOP+-RXN; also called ALDH; aldehyde:NAD(P)+ oxidoreductase; not balanced as written (CI:-4)
aldehyde dehydrogenase [NAD(P)+] (rxn36386): NADH + Arachidonate => H2O + NAD + 2 H+ + dehydroabietadienal. EC 1.2.1.5; MetaCyc ALDEHYDE-DEHYDROGENASE-NADORNOP+-RXN; also called ALDH; aldehyde:NAD(P)+ oxidoreductase; not balanced as written (CI:-4)
aldehyde dehydrogenase [NAD(P)+] (rxn36387): NADPH + Arachidonate => H2O + NADP + Isopimaradienal. EC 1.2.1.5; MetaCyc ALDEHYDE-DEHYDROGENASE-NADORNOP+-RXN; also called ALDH; aldehyde:NAD(P)+ oxidoreductase; not balanced as written (CI:-2)
aldehyde dehydrogenase [NAD(P)+] (rxn36388): NADH + Arachidonate => H2O + NAD + Isopimaradienal. EC 1.2.1.5; MetaCyc ALDEHYDE-DEHYDROGENASE-NADORNOP+-RXN; also called ALDH; aldehyde:NAD(P)+ oxidoreductase; not balanced as written (CI:-2)
aldehyde dehydrogenase [NAD(P)+] (rxn36389): H2O + NADP + Butanal => NADPH + 2 H+ + Butyrate. EC 1.2.1.5; MetaCyc ALDEHYDE-DEHYDROGENASE-NADORNOP+-RXN; also called ALDH; aldehyde:NAD(P)+ oxidoreductase
aldehyde dehydrogenase [NAD(P)+] (rxn36390): H2O + NADP + (Z)-2-buten-1-ol => NADPH + 2 H+ + Butyrate. EC 1.2.1.5; MetaCyc ALDEHYDE-DEHYDROGENASE-NADORNOP+-RXN; also called ALDH; aldehyde:NAD(P)+ oxidoreductase
aldehyde dehydrogenase [NAD(P)+] (rxn36391): H2O + NAD + (Z)-2-buten-1-ol => NADH + 2 H+ + Butyrate. EC 1.2.1.5; MetaCyc ALDEHYDE-DEHYDROGENASE-NADORNOP+-RXN; also called ALDH; aldehyde:NAD(P)+ oxidoreductase
aldehyde dehydrogenase [NAD(P)+] (rxn36392): H2O + NADP + isobutanal => NADPH + 2 H+ + Butyrate. EC 1.2.1.5; MetaCyc ALDEHYDE-DEHYDROGENASE-NADORNOP+-RXN; also called ALDH; aldehyde:NAD(P)+ oxidoreductase
aldehyde dehydrogenase [NAD(P)+] (rxn36393): H2O + NAD + isobutanal => NADH + 2 H+ + Butyrate. EC 1.2.1.5; MetaCyc ALDEHYDE-DEHYDROGENASE-NADORNOP+-RXN; also called ALDH; aldehyde:NAD(P)+ oxidoreductase
aldehyde dehydrogenase [NAD(P)+] (rxn36394): H2O + NADP + (Z)-but-2-enal => NADPH + Butyrate. EC 1.2.1.5; MetaCyc ALDEHYDE-DEHYDROGENASE-NADORNOP+-RXN; also called ALDH; aldehyde:NAD(P)+ oxidoreductase; not balanced as written (CI:-2)
aldehyde dehydrogenase [NAD(P)+] (rxn36395): H2O + NAD + (Z)-but-2-enal => NADH + Butyrate. EC 1.2.1.5; MetaCyc ALDEHYDE-DEHYDROGENASE-NADORNOP+-RXN; also called ALDH; aldehyde:NAD(P)+ oxidoreductase; not balanced as written (CI:-2)
aldehyde dehydrogenase [NAD(P)+] (rxn36396): H2O + NADP + 3-Hexenal => NADPH + Hexanoate. EC 1.2.1.5; dG'0 -10.9 +/- 0.6 kcal/mol (eQuilibrator); MetaCyc ALDEHYDE-DEHYDROGENASE-NADORNOP+-RXN; also called ALDH; aldehyde:NAD(P)+ oxidoreductase; not balanced as written (CI:-2)
aldehyde dehydrogenase [NAD(P)+] (rxn36397): H2O + NAD + 3-Hexenal => NADH + Hexanoate. EC 1.2.1.5; dG'0 -10.9 +/- 0.6 kcal/mol (eQuilibrator); MetaCyc ALDEHYDE-DEHYDROGENASE-NADORNOP+-RXN; also called ALDH; aldehyde:NAD(P)+ oxidoreductase; not balanced as written (CI:-2)
aldehyde dehydrogenase [NAD(P)+] (rxn36398): H2O + NADP + 2 H+ + 8-Oxogeranial <=> NADPH + (3R,6R)-6-hydroxy-3-isopropenylheptanoate. EC 1.2.1.5; MetaCyc ALDEHYDE-DEHYDROGENASE-NADORNOP+-RXN; also called ALDH; aldehyde:NAD(P)+ oxidoreductase; not balanced as written (CI:-4)
aldehyde dehydrogenase [NAD(P)+] (rxn36399): H2O + NAD + 2 H+ + 8-Oxogeranial <=> NADH + (3R,6R)-6-hydroxy-3-isopropenylheptanoate. EC 1.2.1.5; MetaCyc ALDEHYDE-DEHYDROGENASE-NADORNOP+-RXN; also called ALDH; aldehyde:NAD(P)+ oxidoreductase; not balanced as written (CI:-4)
aldehyde dehydrogenase [NAD(P)+] (rxn36400): H2O + NADP + 8-Oxogeranial => NADPH + (3R)-3-Isopropenyl-6-oxoheptanoate. EC 1.2.1.5; MetaCyc ALDEHYDE-DEHYDROGENASE-NADORNOP+-RXN; also called ALDH; aldehyde:NAD(P)+ oxidoreductase; not balanced as written (CI:-2)
aldehyde dehydrogenase [NAD(P)+] (rxn36401): H2O + NAD + 8-Oxogeranial => NADH + (3R)-3-Isopropenyl-6-oxoheptanoate. EC 1.2.1.5; MetaCyc ALDEHYDE-DEHYDROGENASE-NADORNOP+-RXN; also called ALDH; aldehyde:NAD(P)+ oxidoreductase; not balanced as written (CI:-2)
aldehyde dehydrogenase [NAD(P)+] (rxn36402): H2O + NADP + 8-Oxogeranial => NADPH + (3S)-3-Isopropenyl-6-oxoheptanoate. EC 1.2.1.5; MetaCyc ALDEHYDE-DEHYDROGENASE-NADORNOP+-RXN; also called ALDH; aldehyde:NAD(P)+ oxidoreductase; not balanced as written (CI:-2)
aldehyde dehydrogenase [NAD(P)+] (rxn36403): H2O + NAD + 8-Oxogeranial => NADH + (3S)-3-Isopropenyl-6-oxoheptanoate. EC 1.2.1.5; MetaCyc ALDEHYDE-DEHYDROGENASE-NADORNOP+-RXN; also called ALDH; aldehyde:NAD(P)+ oxidoreductase; not balanced as written (CI:-2)
aldehyde dehydrogenase [NAD(P)+] (rxn36404): H2O + NADP + 2 H+ + 8-Oxogeranial <=> NADPH + (3S,6R)-6-hydroxy-3-isopropenyl-heptanoate. EC 1.2.1.5; MetaCyc ALDEHYDE-DEHYDROGENASE-NADORNOP+-RXN; also called ALDH; aldehyde:NAD(P)+ oxidoreductase; not balanced as written (CI:-4)
aldehyde dehydrogenase [NAD(P)+] (rxn36405): H2O + NAD + 2 H+ + 8-Oxogeranial <=> NADH + (3S,6R)-6-hydroxy-3-isopropenyl-heptanoate. EC 1.2.1.5; MetaCyc ALDEHYDE-DEHYDROGENASE-NADORNOP+-RXN; also called ALDH; aldehyde:NAD(P)+ oxidoreductase; not balanced as written (CI:-4)
aldehyde dehydrogenase [NAD(P)+] (rxn36406): H2O + NADP + docosanal <=> NADPH + 14 H+ + Docosahexaenoic acid. EC 1.2.1.5; MetaCyc ALDEHYDE-DEHYDROGENASE-NADORNOP+-RXN; also called ALDH; aldehyde:NAD(P)+ oxidoreductase; not balanced as written (CI:12)
aldehyde dehydrogenase [NAD(P)+] (rxn36407): H2O + NAD + docosanal <=> NADH + 14 H+ + Docosahexaenoic acid. EC 1.2.1.5; MetaCyc ALDEHYDE-DEHYDROGENASE-NADORNOP+-RXN; also called ALDH; aldehyde:NAD(P)+ oxidoreductase; not balanced as written (CI:12)
aldehyde dehydrogenase [NAD(P)+] (rxn36408): H2O + NADP + 9-octadecenal <=> NADPH + 6 H+ + (Z,Z)-9,12-Octadecadienoic acid. EC 1.2.1.5; MetaCyc ALDEHYDE-DEHYDROGENASE-NADORNOP+-RXN; also called ALDH; aldehyde:NAD(P)+ oxidoreductase; not balanced as written (CI:4)
aldehyde dehydrogenase [NAD(P)+] (rxn36409): H2O + NAD + 9-octadecenal <=> NADH + 6 H+ + (Z,Z)-9,12-Octadecadienoic acid. EC 1.2.1.5; MetaCyc ALDEHYDE-DEHYDROGENASE-NADORNOP+-RXN; also called ALDH; aldehyde:NAD(P)+ oxidoreductase; not balanced as written (CI:4)
aldehyde dehydrogenase [NAD(P)+] (rxn36410): H2O + NADP + docosanal <=> NADPH + 12 H+ + (2E,4E,6E,8E,10E)-docosapentaenoic acid. EC 1.2.1.5; MetaCyc ALDEHYDE-DEHYDROGENASE-NADORNOP+-RXN; also called ALDH; aldehyde:NAD(P)+ oxidoreductase; not balanced as written (CI:10)
aldehyde dehydrogenase [NAD(P)+] (rxn36411): H2O + NAD + docosanal <=> NADH + 12 H+ + (2E,4E,6E,8E,10E)-docosapentaenoic acid. EC 1.2.1.5; MetaCyc ALDEHYDE-DEHYDROGENASE-NADORNOP+-RXN; also called ALDH; aldehyde:NAD(P)+ oxidoreductase; not balanced as written (CI:10)
aldehyde dehydrogenase [NAD(P)+] (rxn36412): NADPH + lesquerolate => H2O + NADP + 12 H+ + Crocetin dialdehyde. EC 1.2.1.5; MetaCyc ALDEHYDE-DEHYDROGENASE-NADORNOP+-RXN; also called ALDH; aldehyde:NAD(P)+ oxidoreductase; not balanced as written (CI:-14)
aldehyde dehydrogenase [NAD(P)+] (rxn36413): NADH + lesquerolate => H2O + NAD + 12 H+ + Crocetin dialdehyde. EC 1.2.1.5; MetaCyc ALDEHYDE-DEHYDROGENASE-NADORNOP+-RXN; also called ALDH; aldehyde:NAD(P)+ oxidoreductase; not balanced as written (CI:-14)
aldehyde dehydrogenase [NAD(P)+] (rxn36414): H2O + NADP + eicosanal <=> NADPH + 4 H+ + Icosenoic acid. EC 1.2.1.5; MetaCyc ALDEHYDE-DEHYDROGENASE-NADORNOP+-RXN; also called ALDH; aldehyde:NAD(P)+ oxidoreductase; not balanced as written (CI:2)
aldehyde dehydrogenase [NAD(P)+] (rxn36415): H2O + NAD + eicosanal <=> NADH + 4 H+ + Icosenoic acid. EC 1.2.1.5; MetaCyc ALDEHYDE-DEHYDROGENASE-NADORNOP+-RXN; also called ALDH; aldehyde:NAD(P)+ oxidoreductase; not balanced as written (CI:2)
aldehyde dehydrogenase [NAD(P)+] (rxn36416): NADPH + Icosenoic acid => H2O + NADP + 6 H+ + Abietal. EC 1.2.1.5; MetaCyc ALDEHYDE-DEHYDROGENASE-NADORNOP+-RXN; also called ALDH; aldehyde:NAD(P)+ oxidoreductase; not balanced as written (CI:-8)
aldehyde dehydrogenase [NAD(P)+] (rxn36417): NADH + Icosenoic acid => H2O + NAD + 6 H+ + Abietal. EC 1.2.1.5; MetaCyc ALDEHYDE-DEHYDROGENASE-NADORNOP+-RXN; also called ALDH; aldehyde:NAD(P)+ oxidoreductase; not balanced as written (CI:-8)
aldehyde dehydrogenase [NAD(P)+] (rxn36418): NADPH + Icosenoic acid => H2O + NADP + 6 H+ + levopimaradienal. EC 1.2.1.5; MetaCyc ALDEHYDE-DEHYDROGENASE-NADORNOP+-RXN; also called ALDH; aldehyde:NAD(P)+ oxidoreductase; not balanced as written (CI:-8)
aldehyde dehydrogenase [NAD(P)+] (rxn36419): NADH + Icosenoic acid => H2O + NAD + 6 H+ + levopimaradienal. EC 1.2.1.5; MetaCyc ALDEHYDE-DEHYDROGENASE-NADORNOP+-RXN; also called ALDH; aldehyde:NAD(P)+ oxidoreductase; not balanced as written (CI:-8)
aldehyde dehydrogenase [NAD(P)+] (rxn36420): NADPH + Icosenoic acid => H2O + NADP + 6 H+ + neoabietadienal. EC 1.2.1.5; MetaCyc ALDEHYDE-DEHYDROGENASE-NADORNOP+-RXN; also called ALDH; aldehyde:NAD(P)+ oxidoreductase; not balanced as written (CI:-8)
aldehyde dehydrogenase [NAD(P)+] (rxn36421): NADH + Icosenoic acid => H2O + NAD + 6 H+ + neoabietadienal. EC 1.2.1.5; MetaCyc ALDEHYDE-DEHYDROGENASE-NADORNOP+-RXN; also called ALDH; aldehyde:NAD(P)+ oxidoreductase; not balanced as written (CI:-8)
aldehyde dehydrogenase [NAD(P)+] (rxn36422): NADPH + Icosenoic acid => H2O + NADP + 6 H+ + Palustradienal. EC 1.2.1.5; MetaCyc ALDEHYDE-DEHYDROGENASE-NADORNOP+-RXN; also called ALDH; aldehyde:NAD(P)+ oxidoreductase; not balanced as written (CI:-8)
aldehyde dehydrogenase [NAD(P)+] (rxn36423): NADH + Icosenoic acid => H2O + NAD + 6 H+ + Palustradienal. EC 1.2.1.5; MetaCyc ALDEHYDE-DEHYDROGENASE-NADORNOP+-RXN; also called ALDH; aldehyde:NAD(P)+ oxidoreductase; not balanced as written (CI:-8)
aldehyde dehydrogenase [NAD(P)+] (rxn36424): NADPH + Icosenoic acid => H2O + NADP + 8 H+ + dehydroabietadienal. EC 1.2.1.5; MetaCyc ALDEHYDE-DEHYDROGENASE-NADORNOP+-RXN; also called ALDH; aldehyde:NAD(P)+ oxidoreductase; not balanced as written (CI:-10)
aldehyde dehydrogenase [NAD(P)+] (rxn36425): NADH + Icosenoic acid => H2O + NAD + 8 H+ + dehydroabietadienal. EC 1.2.1.5; MetaCyc ALDEHYDE-DEHYDROGENASE-NADORNOP+-RXN; also called ALDH; aldehyde:NAD(P)+ oxidoreductase; not balanced as written (CI:-10)
aldehyde dehydrogenase [NAD(P)+] (rxn36426): NADPH + Icosenoic acid => H2O + NADP + 6 H+ + Isopimaradienal. EC 1.2.1.5; MetaCyc ALDEHYDE-DEHYDROGENASE-NADORNOP+-RXN; also called ALDH; aldehyde:NAD(P)+ oxidoreductase; not balanced as written (CI:-8)
aldehyde dehydrogenase [NAD(P)+] (rxn36427): NADH + Icosenoic acid => H2O + NAD + 6 H+ + Isopimaradienal. EC 1.2.1.5; MetaCyc ALDEHYDE-DEHYDROGENASE-NADORNOP+-RXN; also called ALDH; aldehyde:NAD(P)+ oxidoreductase; not balanced as written (CI:-8)
aldehyde dehydrogenase [NAD(P)+] (rxn36428): H2O + NADP + 4-isopropylcyclohexenecarbaldehyde <=> NADPH + 4 H+ + Perillic acid. EC 1.2.1.5; MetaCyc ALDEHYDE-DEHYDROGENASE-NADORNOP+-RXN; also called ALDH; aldehyde:NAD(P)+ oxidoreductase; not balanced as written (CI:2)
aldehyde dehydrogenase [NAD(P)+] (rxn36429): H2O + NAD + 4-isopropylcyclohexenecarbaldehyde <=> NADH + 4 H+ + Perillic acid. EC 1.2.1.5; MetaCyc ALDEHYDE-DEHYDROGENASE-NADORNOP+-RXN; also called ALDH; aldehyde:NAD(P)+ oxidoreductase; not balanced as written (CI:2)
aldehyde dehydrogenase [NAD(P)+] (rxn36430): H2O + NADP + (R)-(+)-Citronellal => NADPH + 6 H+ + Perillic acid. EC 1.2.1.5; MetaCyc ALDEHYDE-DEHYDROGENASE-NADORNOP+-RXN; also called ALDH; aldehyde:NAD(P)+ oxidoreductase; not balanced as written (CI:4)
aldehyde dehydrogenase [NAD(P)+] (rxn36431): H2O + NAD + (R)-(+)-Citronellal => NADH + 6 H+ + Perillic acid. EC 1.2.1.5; MetaCyc ALDEHYDE-DEHYDROGENASE-NADORNOP+-RXN; also called ALDH; aldehyde:NAD(P)+ oxidoreductase; not balanced as written (CI:4)
aldehyde dehydrogenase [NAD(P)+] (rxn36432): H2O + NADP + (S)-(-)-Citronellal => NADPH + 6 H+ + Perillic acid. EC 1.2.1.5; MetaCyc ALDEHYDE-DEHYDROGENASE-NADORNOP+-RXN; also called ALDH; aldehyde:NAD(P)+ oxidoreductase; not balanced as written (CI:4)
aldehyde dehydrogenase [NAD(P)+] (rxn36433): H2O + NAD + (S)-(-)-Citronellal => NADH + 6 H+ + Perillic acid. EC 1.2.1.5; MetaCyc ALDEHYDE-DEHYDROGENASE-NADORNOP+-RXN; also called ALDH; aldehyde:NAD(P)+ oxidoreductase; not balanced as written (CI:4)
aldehyde dehydrogenase [NAD(P)+] (rxn36434): H2O + NADP + Decanal => NADPH + 8 H+ + Perillic acid. EC 1.2.1.5; MetaCyc ALDEHYDE-DEHYDROGENASE-NADORNOP+-RXN; also called ALDH; aldehyde:NAD(P)+ oxidoreductase; not balanced as written (CI:6)
aldehyde dehydrogenase [NAD(P)+] (rxn36435): H2O + NAD + Decanal => NADH + 8 H+ + Perillic acid. EC 1.2.1.5; MetaCyc ALDEHYDE-DEHYDROGENASE-NADORNOP+-RXN; also called ALDH; aldehyde:NAD(P)+ oxidoreductase; not balanced as written (CI:6)
aldehyde dehydrogenase [NAD(P)+] (rxn36436): H2O + NADP + Geranial => NADPH + 4 H+ + Perillic acid. EC 1.2.1.5; MetaCyc ALDEHYDE-DEHYDROGENASE-NADORNOP+-RXN; also called ALDH; aldehyde:NAD(P)+ oxidoreductase; not balanced as written (CI:2)
aldehyde dehydrogenase [NAD(P)+] (rxn36437): H2O + NAD + Geranial => NADH + 4 H+ + Perillic acid. EC 1.2.1.5; MetaCyc ALDEHYDE-DEHYDROGENASE-NADORNOP+-RXN; also called ALDH; aldehyde:NAD(P)+ oxidoreductase; not balanced as written (CI:2)
aldehyde dehydrogenase [NAD(P)+] (rxn36438): H2O + NADP + 8-Oxogeranial => NADPH + 6-hydroxy-perillate. EC 1.2.1.5; MetaCyc ALDEHYDE-DEHYDROGENASE-NADORNOP+-RXN; also called ALDH; aldehyde:NAD(P)+ oxidoreductase; not balanced as written (CI:-2)
aldehyde dehydrogenase [NAD(P)+] (rxn36439): H2O + NAD + 8-Oxogeranial => NADH + 6-hydroxy-perillate. EC 1.2.1.5; MetaCyc ALDEHYDE-DEHYDROGENASE-NADORNOP+-RXN; also called ALDH; aldehyde:NAD(P)+ oxidoreductase; not balanced as written (CI:-2)
aldehyde dehydrogenase [NAD(P)+] (rxn36440): NADPH + Decanoate => H2O + NADP + 2 H+ + 4-isopropylcyclohexenecarbaldehyde. EC 1.2.1.5; MetaCyc ALDEHYDE-DEHYDROGENASE-NADORNOP+-RXN; also called ALDH; aldehyde:NAD(P)+ oxidoreductase; not balanced as written (CI:-4)
aldehyde dehydrogenase [NAD(P)+] (rxn36441): NADH + Decanoate => H2O + NAD + 2 H+ + 4-isopropylcyclohexenecarbaldehyde. EC 1.2.1.5; MetaCyc ALDEHYDE-DEHYDROGENASE-NADORNOP+-RXN; also called ALDH; aldehyde:NAD(P)+ oxidoreductase; not balanced as written (CI:-4)
aldehyde dehydrogenase [NAD(P)+] (rxn36442): NADPH + Farnesoic acid => H2O + NADP + artemisinic aldehyde. EC 1.2.1.5; MetaCyc ALDEHYDE-DEHYDROGENASE-NADORNOP+-RXN; also called ALDH; aldehyde:NAD(P)+ oxidoreductase; not balanced as written (CI:-2)
aldehyde dehydrogenase [NAD(P)+] (rxn36443): NADH + Farnesoic acid => H2O + NAD + artemisinic aldehyde. EC 1.2.1.5; MetaCyc ALDEHYDE-DEHYDROGENASE-NADORNOP+-RXN; also called ALDH; aldehyde:NAD(P)+ oxidoreductase; not balanced as written (CI:-2)
aldehyde dehydrogenase [NAD(P)+] (rxn36444): NADPH + 2 H+ + Farnesoic acid => H2O + NADP + (11R)-dihydroartemisinic aldehyde. EC 1.2.1.5; MetaCyc ALDEHYDE-DEHYDROGENASE-NADORNOP+-RXN; also called ALDH; aldehyde:NAD(P)+ oxidoreductase
aldehyde dehydrogenase [NAD(P)+] (rxn36445): NADH + 2 H+ + Farnesoic acid => H2O + NAD + (11R)-dihydroartemisinic aldehyde. EC 1.2.1.5; MetaCyc ALDEHYDE-DEHYDROGENASE-NADORNOP+-RXN; also called ALDH; aldehyde:NAD(P)+ oxidoreductase
aldehyde dehydrogenase [NAD(P)+] (rxn36446): H2O + NADP + 9-octadecenal => NADPH + 8 H+ + 9,12-(Z,Z)-octadecadien-6-ynoate. EC 1.2.1.5; MetaCyc ALDEHYDE-DEHYDROGENASE-NADORNOP+-RXN; also called ALDH; aldehyde:NAD(P)+ oxidoreductase; not balanced as written (CI:6)
aldehyde dehydrogenase [NAD(P)+] (rxn36447): H2O + NAD + 9-octadecenal => NADH + 8 H+ + 9,12-(Z,Z)-octadecadien-6-ynoate. EC 1.2.1.5; MetaCyc ALDEHYDE-DEHYDROGENASE-NADORNOP+-RXN; also called ALDH; aldehyde:NAD(P)+ oxidoreductase; not balanced as written (CI:6)
aldehyde dehydrogenase [NAD(P)+] (rxn36448): H2O + NADP + 9-octadecenal <=> NADPH + 8 H+ + Stearidonic acid. EC 1.2.1.5; MetaCyc ALDEHYDE-DEHYDROGENASE-NADORNOP+-RXN; also called ALDH; aldehyde:NAD(P)+ oxidoreductase; not balanced as written (CI:6)
aldehyde dehydrogenase [NAD(P)+] (rxn36449): H2O + NAD + 9-octadecenal <=> NADH + 8 H+ + Stearidonic acid. EC 1.2.1.5; MetaCyc ALDEHYDE-DEHYDROGENASE-NADORNOP+-RXN; also called ALDH; aldehyde:NAD(P)+ oxidoreductase; not balanced as written (CI:6)
aldehyde dehydrogenase [NAD(P)+] (rxn36450): H2O + NADP + 9-octadecenal => NADPH + 10 H+ + 9,12,15-(Z,Z,Z)-octadecatrien-6-ynoate. EC 1.2.1.5; MetaCyc ALDEHYDE-DEHYDROGENASE-NADORNOP+-RXN; also called ALDH; aldehyde:NAD(P)+ oxidoreductase; not balanced as written (CI:8)
aldehyde dehydrogenase [NAD(P)+] (rxn36451): H2O + NAD + 9-octadecenal => NADH + 10 H+ + 9,12,15-(Z,Z,Z)-octadecatrien-6-ynoate. EC 1.2.1.5; MetaCyc ALDEHYDE-DEHYDROGENASE-NADORNOP+-RXN; also called ALDH; aldehyde:NAD(P)+ oxidoreductase; not balanced as written (CI:8)
aldehyde dehydrogenase [NAD(P)+] (rxn36452): H2O + NADP + 9-octadecenal => NADPH + 2 H+ + Elaidinsaure. EC 1.2.1.5; dG'0 -8.6 +/- 0.4 kcal/mol (eQuilibrator); MetaCyc ALDEHYDE-DEHYDROGENASE-NADORNOP+-RXN; also called ALDH; aldehyde:NAD(P)+ oxidoreductase
aldehyde dehydrogenase [NAD(P)+] (rxn36453): H2O + NAD + 9-octadecenal => NADH + 2 H+ + Elaidinsaure. EC 1.2.1.5; dG'0 -8.6 +/- 0.4 kcal/mol (eQuilibrator); MetaCyc ALDEHYDE-DEHYDROGENASE-NADORNOP+-RXN; also called ALDH; aldehyde:NAD(P)+ oxidoreductase
aldehyde dehydrogenase [NAD(P)+] (rxn36454): H2O + NADP + 9-octadecenal <=> NADPH + 6 H+ + Gamolenic acid. EC 1.2.1.5; MetaCyc ALDEHYDE-DEHYDROGENASE-NADORNOP+-RXN; also called ALDH; aldehyde:NAD(P)+ oxidoreductase; not balanced as written (CI:4)
aldehyde dehydrogenase [NAD(P)+] (rxn36455): H2O + NAD + 9-octadecenal <=> NADH + 6 H+ + Gamolenic acid. EC 1.2.1.5; MetaCyc ALDEHYDE-DEHYDROGENASE-NADORNOP+-RXN; also called ALDH; aldehyde:NAD(P)+ oxidoreductase; not balanced as written (CI:4)
aldehyde dehydrogenase [NAD(P)+] (rxn36456): H2O + NADP + 9-octadecenal <=> NADPH + 4 H+ + 18:2delta9cis,12trans. EC 1.2.1.5; MetaCyc ALDEHYDE-DEHYDROGENASE-NADORNOP+-RXN; also called ALDH; aldehyde:NAD(P)+ oxidoreductase; not balanced as written (CI:2)
aldehyde dehydrogenase [NAD(P)+] (rxn36457): H2O + NAD + 9-octadecenal <=> NADH + 4 H+ + 18:2delta9cis,12trans. EC 1.2.1.5; MetaCyc ALDEHYDE-DEHYDROGENASE-NADORNOP+-RXN; also called ALDH; aldehyde:NAD(P)+ oxidoreductase; not balanced as written (CI:2)
aldehyde dehydrogenase [NAD(P)+] (rxn36458): H2O + NADP + 9-octadecenal <=> NADPH + 6 H+ + calendate. EC 1.2.1.5; MetaCyc ALDEHYDE-DEHYDROGENASE-NADORNOP+-RXN; also called ALDH; aldehyde:NAD(P)+ oxidoreductase; not balanced as written (CI:4)
aldehyde dehydrogenase [NAD(P)+] (rxn36459): H2O + NAD + 9-octadecenal <=> NADH + 6 H+ + calendate. EC 1.2.1.5; MetaCyc ALDEHYDE-DEHYDROGENASE-NADORNOP+-RXN; also called ALDH; aldehyde:NAD(P)+ oxidoreductase; not balanced as written (CI:4)
aldehyde dehydrogenase [NAD(P)+] (rxn36460): H2O + NADP + 9-octadecenal <=> NADPH + 6 H+ + Punicic acid. EC 1.2.1.5; MetaCyc ALDEHYDE-DEHYDROGENASE-NADORNOP+-RXN; also called ALDH; aldehyde:NAD(P)+ oxidoreductase; not balanced as written (CI:4)
aldehyde dehydrogenase [NAD(P)+] (rxn36461): H2O + NAD + 9-octadecenal <=> NADH + 6 H+ + Punicic acid. EC 1.2.1.5; MetaCyc ALDEHYDE-DEHYDROGENASE-NADORNOP+-RXN; also called ALDH; aldehyde:NAD(P)+ oxidoreductase; not balanced as written (CI:4)
aldehyde dehydrogenase [NAD(P)+] (rxn36462): H2O + NADP + 9-octadecenal <=> NADPH + 6 H+ + alpha-Eleostearic acid. EC 1.2.1.5; MetaCyc ALDEHYDE-DEHYDROGENASE-NADORNOP+-RXN; also called ALDH; aldehyde:NAD(P)+ oxidoreductase; not balanced as written (CI:4)
aldehyde dehydrogenase [NAD(P)+] (rxn36463): H2O + NAD + 9-octadecenal <=> NADH + 6 H+ + alpha-Eleostearic acid. EC 1.2.1.5; MetaCyc ALDEHYDE-DEHYDROGENASE-NADORNOP+-RXN; also called ALDH; aldehyde:NAD(P)+ oxidoreductase; not balanced as written (CI:4)
aldehyde dehydrogenase [NAD(P)+] (rxn36464): H2O + NADP + 9-octadecenal => NADPH + 2 H+ + Petroselinic acid. EC 1.2.1.5; dG'0 -8.6 +/- 0.4 kcal/mol (eQuilibrator); MetaCyc ALDEHYDE-DEHYDROGENASE-NADORNOP+-RXN; also called ALDH; aldehyde:NAD(P)+ oxidoreductase
aldehyde dehydrogenase [NAD(P)+] (rxn36465): H2O + NAD + 9-octadecenal => NADH + 2 H+ + Petroselinic acid. EC 1.2.1.5; dG'0 -8.6 +/- 0.4 kcal/mol (eQuilibrator); MetaCyc ALDEHYDE-DEHYDROGENASE-NADORNOP+-RXN; also called ALDH; aldehyde:NAD(P)+ oxidoreductase
aldehyde dehydrogenase [NAD(P)+] (rxn36466): H2O + NADP + 9-octadecenal <=> NADPH + 4 H+ + 6,9-linoleate. EC 1.2.1.5; MetaCyc ALDEHYDE-DEHYDROGENASE-NADORNOP+-RXN; also called ALDH; aldehyde:NAD(P)+ oxidoreductase; not balanced as written (CI:2)
aldehyde dehydrogenase [NAD(P)+] (rxn36467): H2O + NAD + 9-octadecenal <=> NADH + 4 H+ + 6,9-linoleate. EC 1.2.1.5; MetaCyc ALDEHYDE-DEHYDROGENASE-NADORNOP+-RXN; also called ALDH; aldehyde:NAD(P)+ oxidoreductase; not balanced as written (CI:2)
aldehyde dehydrogenase [NAD(P)+] (rxn36468): H2O + NADP + 9-octadecenal <=> NADPH + 4 H+ + Linoleate. EC 1.2.1.5; MetaCyc ALDEHYDE-DEHYDROGENASE-NADORNOP+-RXN; also called ALDH; aldehyde:NAD(P)+ oxidoreductase; not balanced as written (CI:2)
aldehyde dehydrogenase [NAD(P)+] (rxn36469): H2O + NAD + 9-octadecenal <=> NADH + 4 H+ + Linoleate. EC 1.2.1.5; MetaCyc ALDEHYDE-DEHYDROGENASE-NADORNOP+-RXN; also called ALDH; aldehyde:NAD(P)+ oxidoreductase; not balanced as written (CI:2)
aldehyde dehydrogenase [NAD(P)+] (rxn36470): H2O + NADP + 9-octadecenal <=> NADPH + 6 H+ + Linolenate. EC 1.2.1.5; MetaCyc ALDEHYDE-DEHYDROGENASE-NADORNOP+-RXN; also called ALDH; aldehyde:NAD(P)+ oxidoreductase; not balanced as written (CI:4)
aldehyde dehydrogenase [NAD(P)+] (rxn36471): H2O + NAD + 9-octadecenal <=> NADH + 6 H+ + Linolenate. EC 1.2.1.5; MetaCyc ALDEHYDE-DEHYDROGENASE-NADORNOP+-RXN; also called ALDH; aldehyde:NAD(P)+ oxidoreductase; not balanced as written (CI:4)
aldehyde dehydrogenase [NAD(P)+] (rxn36472): H2O + NADP + 9-octadecenal => NADPH + 2 H+ + Oleate. EC 1.2.1.5; dG'0 -8.6 +/- 0.4 kcal/mol (eQuilibrator); MetaCyc ALDEHYDE-DEHYDROGENASE-NADORNOP+-RXN; also called ALDH; aldehyde:NAD(P)+ oxidoreductase
aldehyde dehydrogenase [NAD(P)+] (rxn36473): H2O + NADP + 9-octadecenal => NADPH + ocdca. EC 1.2.1.5; dG'0 -10.6 +/- 0.5 kcal/mol (eQuilibrator); MetaCyc ALDEHYDE-DEHYDROGENASE-NADORNOP+-RXN; also called ALDH; aldehyde:NAD(P)+ oxidoreductase; not balanced as written (CI:-2)
aldehyde dehydrogenase [NAD(P)+] (rxn36474): H2O + NAD + 9-octadecenal => NADH + 2 H+ + Oleate. EC 1.2.1.5; dG'0 -8.6 +/- 0.4 kcal/mol (eQuilibrator); MetaCyc ALDEHYDE-DEHYDROGENASE-NADORNOP+-RXN, RXN-4142; also called ALDH; aldehyde:NAD(P)+ oxidoreductase
aldehyde dehydrogenase [NAD(P)+] (rxn36475): H2O + NAD + 9-octadecenal => NADH + ocdca. EC 1.2.1.5; dG'0 -10.6 +/- 0.5 kcal/mol (eQuilibrator); MetaCyc ALDEHYDE-DEHYDROGENASE-NADORNOP+-RXN; also called ALDH; aldehyde:NAD(P)+ oxidoreductase; not balanced as written (CI:-2)
aldehyde dehydrogenase [NAD(P)+] (rxn36476): H2O + NADP + Fluoroacetaldehyde => NADPH + 2 H+ + HFA. EC 1.2.1.5; dG'0 -8.6 +/- 0.4 kcal/mol (eQuilibrator); MetaCyc ALDEHYDE-DEHYDROGENASE-NADORNOP+-RXN; also called ALDH; aldehyde:NAD(P)+ oxidoreductase
aldehyde dehydrogenase [NAD(P)+] (rxn36477): NADPH + 3-hydroxy myristic acid => H2O + NADP + 10 H+ + 4,9-dimethyldodeca-2,4,6,8,10-pentaene-1,12-dial. EC 1.2.1.5; MetaCyc ALDEHYDE-DEHYDROGENASE-NADORNOP+-RXN; also called ALDH; aldehyde:NAD(P)+ oxidoreductase; not balanced as written (CI:-12)
aldehyde dehydrogenase [NAD(P)+] (rxn36478): NADH + 3-hydroxy myristic acid => H2O + NAD + 10 H+ + 4,9-dimethyldodeca-2,4,6,8,10-pentaene-1,12-dial. EC 1.2.1.5; MetaCyc ALDEHYDE-DEHYDROGENASE-NADORNOP+-RXN; also called ALDH; aldehyde:NAD(P)+ oxidoreductase; not balanced as written (CI:-12)
aldehyde dehydrogenase [NAD(P)+] (rxn36479): H2O + NADP + (R)-(+)-Citronellal => NADPH + Decanoate. EC 1.2.1.5; MetaCyc ALDEHYDE-DEHYDROGENASE-NADORNOP+-RXN; also called ALDH; aldehyde:NAD(P)+ oxidoreductase; not balanced as written (CI:-2)
aldehyde dehydrogenase [NAD(P)+] (rxn36480): H2O + NAD + (R)-(+)-Citronellal => NADH + Decanoate. EC 1.2.1.5; MetaCyc ALDEHYDE-DEHYDROGENASE-NADORNOP+-RXN; also called ALDH; aldehyde:NAD(P)+ oxidoreductase; not balanced as written (CI:-2)
aldehyde dehydrogenase [NAD(P)+] (rxn36481): H2O + NADP + (E)-2-penten-1-al => NADPH + Valerate. EC 1.2.1.5; dG'0 -10.6 +/- 0.5 kcal/mol (eQuilibrator); MetaCyc ALDEHYDE-DEHYDROGENASE-NADORNOP+-RXN; also called ALDH; aldehyde:NAD(P)+ oxidoreductase; not balanced as written (CI:-2)